Data on one enzyme class from the literature (BRENDA)
Reaction: 2,6-Dioxo-6-phenylhexanoate + NADP+ = 2-hydroxy-6-oxo-6-phenylhexa-2,4-dienoate + NADPH + H+

Substrates and products:
- 2-hydroxy-6-oxo-phenylhexa-2,4-dienoate + NADPH -> 2,6-dioxo-6-phenylhexanoate + NADP+; Pseudomonas cruciviae [Omori 1986, Omori 1988]
- 2-methoxy-6-oxo-6-phenylhexa-2,3-dienoic acid methyl ester + NADPH -> 2-methoxy-6-oxo-6-phenylhexa-2-enoic acid methyl ester + NADP+ (enzymes I and II); Pseudomonas cruciviae [Omori 1986]
- 2-methoxy-6-oxo-6-phenylhexa-2,4-dienoic acid methyl ester + NADPH -> 2-methoxy-6-oxo-6-phenylhexa-2-enoic acid methyl ester + NADP+; Pseudomonas cruciviae [Omori 1988]
- 2-methoxy-6-oxo-6-phenylhexa-2,4-dienoic acid methyl ester + NADPH -> 2-methoxy-6-oxo-6-phenylhexa-2-enoic acid methyl ester + NADP+ (enzyme III); Pseudomonas cruciviae [Omori 1986]
- ring fission product of 3-methoxycatechol + NADPH -> ? (enzymes I and II); Pseudomonas cruciviae [Omori 1986]
- ring fission products from 3-isopropylcatechol + NADPH -> ? (enzymes I, II and III); Pseudomonas cruciviae [Omori 1986]
- ring fission products from 3-methylcatechol + NADPH -> ? (enzymes I, II and III); Pseudomonas cruciviae [Omori 1986]
- ring fission products from biphenyl-2,3-diol + NADPH -> ? (enzymes I, II and III); Pseudomonas cruciviae [Omori 1986]
- ring fission products of catechol + NADPH -> ? (enzymes I and II); Pseudomonas cruciviae [Omori 1986]

Cofactors:
- NADPH; Pseudomonas cruciviae [Omori 1986, Omori 1988]

Inhibitors (-):
- monoiodoacetate; Pseudomonas cruciviae [Omori 1986]
- p-chloromercuribenzoate; Pseudomonas cruciviae [Omori 1986]

Specific activity:
- 0.013 µmol/min/mg (activity of reducing enzyme III in cells grown on glucose); Pseudomonas cruciviae [Omori 1988]
- 0.049 µmol/min/mg (activity of reducing enzyme III in cells grown on biphenyl); Pseudomonas cruciviae [Omori 1988]
- 2.5 µmol/min/mg (2-hydroxy-6-oxo-phenylhexa-2,4-dienoate reducing enzyme III); Pseudomonas cruciviae [Omori 1986]

Molecular weight:
- 170000 Da; Pseudomonas cruciviae [Omori 1988]
- 170000 Da (2-hydroxy-6-oxo-phenylhexa-2,4-dienoate reducing enzyme III, gel filtration); Pseudomonas cruciviae [Omori 1986]

pH optimum:
- 6 (2-hydroxy-6-oxo-phenylhexa-2,4-dienoate reducing enzyme III); Pseudomonas cruciviae [Omori 1986]

Temperature optimum:
- 25 °C (assay at); Pseudomonas cruciviae [Omori 1986]

pH stability:
- 5-7; Pseudomonas cruciviae [Omori 1988]

Storage:
- -20°C, dialyzate; Pseudomonas cruciviae [Omori 1988]

Purification:
- 2-hydroxy-6-oxo-phenylhexa-2,4-dienoate reducing enzyme III; Pseudomonas cruciviae [Omori 1986]

Enzyme: EC 1.3.1.40: 2-hydroxy-6-oxo-6-phenylhexa-2,4-dienoate reductase.
Class: Oxidoreductases > Acting on the CH-CH group of donors > With NAD+ or NADP+ as acceptor
Synonyms: reductase,2-hydroxy-6-oxo-phenylhexa-2,4-dienoate (reduced nicotinamide adenine dinucleotide phosphate)
Protein:
- Pseudomonas cruciviae [Omori 1988]
- S93B1, 2-hydroxy-6-oxo-phenylhexa-2,4-dienoate reducing enzymes I, II, III; Pseudomonas cruciviae [Omori 1986]

References:
[Omori 1986] Omori, T.; Ishigooka, H.; Minoda, Y. Purification and some properties of 2-hydroxy-6-oxo-6-phenylhexa-2,4-dienoic acid (HOPDA) reducing enzyme from Pseudomonas cruciviae S93B1 involved in the degradation of biphenyl (1986), Agric. Biol. Chem., 50, 1513-1518.
[Omori 1988] Omori, T.; Ishigooka, H.; Minoda, Y. A new metabolic pathway for meta ring-fission compounds of biphenyl (1988), Agric. Biol. Chem., 52, 503-509.